Reactions and enzymes of one metabolic pathway
- 4-aminobutyrate-2-oxoglutarate transaminase (EC 2.6.1.19) [Homo sapiens ABAT; Mus musculus Abat; Saccharomyces cerevisiae S288C UGA1; Escherichia coli K-12 gabT, puuE; Bacillus subtilis subsp. subtilis str. 168 gabT]; L-lysine 6-transaminase (EC 2.6.1.36): L-lysine + 2-oxoglutarate = (S)-2-amino-6-oxohexanoate + L-glutamate
   note: natural substrates
   ids: KEGG R00457; MetaCyc L-LYSINE-AMINOTRANSFERASE-RXN; SABIO-RK 894; BRENDA BR47436,BS354059
- L-aminoadipate-semialdehyde dehydrogenase (EC 1.2.1.31) [Homo sapiens ALDH7A1; Mus musculus Aldh7a1; Saccharomyces cerevisiae S288C LYS2]; no enzyme assigned: (S)-2,3,4,5-Tetrahydropyridine-2-carboxylate + NAD+ + 2 H2O <=> L-2-Aminoadipate + NADH + H+
   note: natural substrates
   ids: MetaCyc RXN-10855_WOP,RXN-8162; BRENDA BS189205,BS451452
- L-aminoadipate-semialdehyde dehydrogenase (EC 1.2.1.31) [Homo sapiens ALDH7A1; Mus musculus Aldh7a1; Saccharomyces cerevisiae S288C LYS2]; lysine 6-dehydrogenase (EC 1.4.1.18);  (EC SPONTANEOUS): (S)-2-aminoadipate 6-semialdehyde = (S)-2,3,4,5-tetrahydropiperidine-2-carboxylate + H2O
   note: spontaneous   the second step of two-step reaction (see R10054, R00446+R02317)   the first step of two-step reaction (see R03102, R02317+R11231 / R03103, R02317+R11232); natural substrates
   ids: KEGG R02317; MetaCyc RXN-8173; BRENDA BS413149
Gene names in square brackets are Swiss-Prot proteins with that EC number.

Pathway: L-lysine degradation VI (MetaCyc pathway; reactions matched in BKMS-react)